MNXR123359: chitooligosaccharide deacetylase

Reaction: acetate + N'-monoacetylchitobiose-6'-phosphate = diacetylchitobiose-6'-phosphate + H2O
Mass and charge balanced.
Compounds:
- acetate (MNXM26; chebi:30089), C2H3O2, charge -1, SMILES CC(=O)[O-]
- N'-monoacetylchitobiose-6'-phosphate (MNXM97087; chebi:71315), C14H26N2O13P, charge -1, SMILES CC(=O)N[C@H]1[C@H](O[C@H]2[C@H](O)[C@@H]([NH3+])C(O)O[C@@H]2CO)O[C@H](COP(=O)([O-])[O-])[C@@H](O)[C@@H]1O
- diacetylchitobiose-6'-phosphate (MNXM726813; chebi:64883), C16H27N2O14P, charge -2, SMILES CC(=O)N[C@H]1[C@H](O[C@H]2[C@H](O)[C@@H](NC(C)=O)C(O)O[C@@H]2CO)O[C@H](COP(=O)([O-])[O-])[C@@H](O)[C@@H]1O
- H2O (WATER; mnx:WATER), H2O, charge 0, SMILES [H]O[H]
EC numbers: 3.5.1.105 (chitin disaccharide deacetylase)

The same reaction in each source database:
- MetaCyc RXN0-7001 (chitooligosaccharide deacetylase): N,N'-diacetylchitobiose 6'-phosphate + H2O = N-monoacetylchitobiose 6'-phosphate + acetate
- Rhea 35083: diacetylchitobiose-6'-phosphate + H2O = N'-monoacetylchitobiose-6'-phosphate + acetate
- ModelSEED rxn40761 (chitooligosaccharide deacetylase): H2O + chitobiose-6-phosphate = Acetate + N-monoacetylchitobiose 6'-phosphate
